Organism: Staphylococcus aureus (strain bovine RF122 / ET3-1)

Sub-pathway: 5-amino-1-(5-phospho-D-ribosyl)imidazole from N(2)-formyl-N(1)-(5-phospho-D-ribosyl)glycinamide
Step 1 of 2: Phosphoribosylformylglycinamidine synthase subunit PurL, gene purL (SAB0936), UniProt Q2YX54, EC 6.3.5.3
  N(2)-formyl-N(1)-(5-phospho-beta-D-ribosyl)glycinamide + L-glutamine + ATP + H2O = 2-formamido-N(1)-(5-O-phospho-beta-D-ribosyl)acetamidine + L-glutamate + ADP + phosphate + H(+) [RHEA:17129]
  Location: Cytoplasm
  Function: Part of the phosphoribosylformylglycinamidine synthase complex involved in the purines biosynthetic pathway. Catalyzes the ATP-dependent conversion of formylglycinamide ribonucleotide (FGAR) and glutamine to yield formylglycinamidine ribonucleotide (FGAM) and glutamate. The FGAM synthase complex is composed of three subunits. PurQ produces an ammonia molecule by converting glutamine to glutamate. PurL transfers the ammonia molecule to FGAR to form FGAM in an ATP-dependent manner. PurS interacts with PurQ and PurL and is thought to assist in the transfer of the ammonia molecule from PurQ to PurL.
  Evidence for the pathway: by sequence model
Step 1 of 2: Phosphoribosylformylglycinamidine synthase subunit PurQ, gene purQ (SAB0935), UniProt Q2YX55, EC 6.3.5.3, 3.5.1.2
  N(2)-formyl-N(1)-(5-phospho-beta-D-ribosyl)glycinamide + L-glutamine + ATP + H2O = 2-formamido-N(1)-(5-O-phospho-beta-D-ribosyl)acetamidine + L-glutamate + ADP + phosphate + H(+) [RHEA:17129]
  L-glutamine + H2O = L-glutamate + NH4(+) [RHEA:15889]
  Location: Cytoplasm
  Function: Part of the phosphoribosylformylglycinamidine synthase complex involved in the purines biosynthetic pathway. Catalyzes the ATP-dependent conversion of formylglycinamide ribonucleotide (FGAR) and glutamine to yield formylglycinamidine ribonucleotide (FGAM) and glutamate. The FGAM synthase complex is composed of three subunits. PurQ produces an ammonia molecule by converting glutamine to glutamate. PurL transfers the ammonia molecule to FGAR to form FGAM in an ATP-dependent manner. PurS interacts with PurQ and PurL and is thought to assist in the transfer of the ammonia molecule from PurQ to PurL.
  Evidence for the pathway: by sequence model
Step 2 of 2: Phosphoribosylformylglycinamidine cyclo-ligase, gene purM (SAB0938), UniProt Q2YX52, EC 6.3.3.1
  2-formamido-N(1)-(5-O-phospho-beta-D-ribosyl)acetamidine + ATP = 5-amino-1-(5-phospho-beta-D-ribosyl)imidazole + ADP + phosphate + H(+) [RHEA:23032]
  Location: Cytoplasm
  Evidence for the pathway: by sequence model

Sub-pathway: 5-amino-1-(5-phospho-D-ribosyl)imidazole-4-carboxamide from 5-amino-1-(5-phospho-D-ribosyl)imidazole-4-carboxylate
Step 1 of 2: Phosphoribosylaminoimidazole-succinocarboxamide synthase, gene purC (SAB0933), UniProt Q2YX57, EC 6.3.2.6
  5-amino-1-(5-phospho-D-ribosyl)imidazole-4-carboxylate + L-aspartate + ATP = (2S)-2-[5-amino-1-(5-phospho-beta-D-ribosyl)imidazole-4-carboxamido]succinate + ADP + phosphate + 2 H(+) [RHEA:22628]
  Evidence for the pathway: by sequence model
Step 2 of 2: Adenylosuccinate lyase, gene purB (SAB1843c), UniProt Q2YU66, EC 4.3.2.2
  N(6)-(1,2-dicarboxyethyl)-AMP => fumarate + AMP [RHEA:16853]
  (2S)-2-[5-amino-1-(5-phospho-beta-D-ribosyl)imidazole-4-carboxamido]succinate => 5-amino-1-(5-phospho-beta-D-ribosyl)imidazole-4-carboxamide + fumarate [RHEA:23920]

Sub-pathway: 5-formamido-1-(5-phospho-D-ribosyl)imidazole-4-carboxamide from 5-amino-1-(5-phospho-D-ribosyl)imidazole-4-carboxamide (10-formyl THF route)
Step 1 of 1: Bifunctional purine biosynthesis protein PurH, gene purH (SAB0940), UniProt Q2YX50, EC 2.1.2.3, 3.5.4.10
  (6R)-10-formyltetrahydrofolate + 5-amino-1-(5-phospho-beta-D-ribosyl)imidazole-4-carboxamide = 5-formamido-1-(5-phospho-D-ribosyl)imidazole-4-carboxamide + (6S)-5,6,7,8-tetrahydrofolate [RHEA:22192]
  IMP + H2O = 5-formamido-1-(5-phospho-D-ribosyl)imidazole-4-carboxamide [RHEA:18445]
  Evidence for the pathway: by sequence model

Sub-pathway: IMP from 5-formamido-1-(5-phospho-D-ribosyl)imidazole-4-carboxamide
Step 1 of 1: Bifunctional purine biosynthesis protein PurH, gene purH (SAB0940), UniProt Q2YX50, EC 2.1.2.3, 3.5.4.10
  (6R)-10-formyltetrahydrofolate + 5-amino-1-(5-phospho-beta-D-ribosyl)imidazole-4-carboxamide = 5-formamido-1-(5-phospho-D-ribosyl)imidazole-4-carboxamide + (6S)-5,6,7,8-tetrahydrofolate [RHEA:22192]
  IMP + H2O = 5-formamido-1-(5-phospho-D-ribosyl)imidazole-4-carboxamide [RHEA:18445]
  Evidence for the pathway: by sequence model

Pathway: IMP biosynthesis via de novo pathway (purine metabolism) in Staphylococcus aureus (strain bovine RF122 / ET3-1).
